Kinase: CKB (creatine kinase B)
Organism: Gallus gallus
Source: PhosphoSitePlus kinase-substrate dataset
Notation: residue and position, then seven residues on each side, with modifiable residues in lower case

Substrates (1):
- CKB (creatine kinase B): T289 tCPsNLGtGLRAGVH in ATP-gua_Ptrans (in vitro); T282 PHLGYILtCPsNLGt in ATP-gua_Ptrans (in vitro); S285 GYILtCPsNLGtGLR in ATP-gua_Ptrans (in vitro)
